CLNK (cytokine-dependent hematopoietic cell linker)
Signalling relations curated in SPIKE. Organism: Homo sapiens.

- Interacts with: EGFR [PMID 16273093]; ERBB2 [PMID 16273093]